Relations of Homo sapiens SERTAD4BP in Comparative Toxicogenomics Database, through Pathway Commons

SERTAD4BP is affected by aflatoxin B1 [PMID 27153756]; benzo[a]pyrene [PMID 27901495]; bisphenol A [PMID 31601247]; bisphenol F [PMID 31601247]; fulvestrant [PMID 31601247].